M-decay: degradation of maternal mRNAs by maternally stored factors

Organism: Homo sapiens
Source: Reactome R-HSA-9820841; GO: maternal-to-zygotic transition of gene expression (GO:0160021)

Maternal transcripts are transcribed from the maternal genome and accumulate in the oocyte during oogenesis. A subset of these maternal transcripts is degraded during later development of the unfertilized oocyte and after fertilization of the oocyte. Maternal decay of maternal transcripts (M-decay, reviewed in Jian and Fan 2022) refers to the degradation of maternal transcripts by maternally provided factors such as ZFP36L2 (inferred from the mouse homolog in Chousal et al. 2018, Sha et al. 2018), BTG4 (inferred from the mouse homolog in Liu et al. 2016, Yu et al. 2016, Pasternak et al. 2016, Zhao et al. 2020), and AGO2 (inferred from the mouse homolog in Zhang et al. 2020). ZFP36L2 acting before fertilization and BTG4 acting after fertilization recruit the CCR4-NOT deadenylation complex to the mRNA to initiate degradation. AGO2 is primed with endogenous small interfering RNAs (endosiRNAs) produced from double-stranded RNAs that originate from specific loci. The resulting AGO2:endosiRNA complexes bind and hydrolyze complementary maternal mRNAs. Similar patterns of mRNA decay are observed in human and mouse zygotes (Sha et al. 2020).
PMID: 33298889, 27190313, 30478191, 33004802, 27605379, 35098307, 29408237, 27065194, 32558204

Part of: Maternal to zygotic transition (MZT)

Steps in order:

1. DICER1 hydrolyzes maternal mRNA:lncRNA to yield endosiRNA
Inputs: maternal mRNA:lncRNA
Outputs: maternal endosiRNA
Takes place in: cytosol
Catalysed by: DICER1, ribonuclease III activity (EC 3.1.26.3)
In the zygote before and during zygotic genome activation, endogenous small interfering RNAs (endosiRNAs) are produced from double-stranded RNAs formed by gene-specific mRNAs and antisense long coding RNAs transcribed from the same locus (inferred from mouse zygotes). These endosiRNAs are presumed to be produced by the ribonuclease III-like endoribonuclease activity of DICER1.
Where:
  maternal mRNA:lncRNA = complex of maternal lncRNA, maternal mRNA
Leads to: step 2

2. AGO2 binds maternal endosiRNA
Inputs: maternal endosiRNA + AGO2
Outputs: AGO2:maternal endosiRNA
Takes place in: cytosol
In zygotes, endogenous small interfering RNAs (endosiRNAs) are produced from double-stranded RNAs formed by mRNAs and antisense lncRNAs from specific loci and bind AGO2 (inferred from mouse homologs), an Argonaute family protein that possesses endoribonuclease activity.
Where:
  AGO2:maternal endosiRNA = complex of maternal endosiRNA, AGO2
Leads to: step 3

3. AGO2:endosiRNA hydrolyzes maternal mRNA in the zygote
Inputs: maternal mRNA + H2O
Outputs: maternal mRNA 3' fragment + maternal mRNA 5' fragment
Takes place in: cytosol
Catalysed by: AGO2:maternal endosiRNA, endoribonuclease activity, cleaving siRNA-paired mRNA (active unit: AGO2)
Before and during zygotic genome activation, AGO2 bound to an endogenous small interfering RNA (endosiRNA) derived from transcripts of a maternally expressed gene (AGO2:endosiRNA) hydrolyzes the cognate maternal mRNA at the site of complementarity with the endosiRNA (inferred from mouse homologs). In mouse early embryos, Ago2 is involved in the decay of over half of the maternal mRNAs (Zhang et al. 2020).
PMID: 33298889

4. ZFP36L2 binds CNOT6L of CCR4-CNOT complex and an AU-rich element in mRNA
Inputs: mRNA regulated by ZFP36L2 + ZFP36L2 + CCR4-NOT Complex (CNOT6L)
Outputs: CCR4-NOT(CNOT6L):ZFP36L2:mRNA
Takes place in: cytosol
In maturing oocytes ZFP36L2 binds AU-rich elements in specific maternal mRNAs and also CNOT6L, a catalytic component of the CCR4-NOT RNA deadenylase complex (inferred from mouse homologs). Knockout of CNOT6L prevents degradation of maternal transcripts related to translation in maturing oocytes (inferred from mouse oocytes). Depletion or knockout of ZFP36L2 causes defects in oocyte maturation (inferred from mouse oocytes) and prevents degradation of maternal mRNAs related to histone demethylation and regulation of transcription (inferred from mouse homologs), therefore ZFP36L2 is believed to regulate degradation of specific mRNAs in oocytes.
Where:
  mRNA regulated by ZFP36L2 = any of ELL2 mRNA, KDM1B mRNA, KDM4B mRNA, KDM4C mRNA, KDM5A mRNA, KDM5B mRNA, MED12L mRNA, TET2 mRNA, MED13 mRNA, KPNA2 mRNA, BIRC5 mRNA, CPEB1 mRNA, TUBB4B mRNA
  CCR4-NOT Complex (CNOT6L) = complex of CNOT6L, CNOT2, CNOT1, TNKS1BP1 (CNOT12), CNOT4, CNOT3, CNOT7 or CNOT8, CNOT10, RQCD1 (CNOT9), CNOT11
  CNOT7 or CNOT8 = any of CNOT7, CNOT8
  CCR4-NOT(CNOT6L):ZFP36L2:mRNA = complex of mRNA regulated by ZFP36L2, ZFP36L2, CCR4-NOT Complex (CNOT6L)
Leads to: step 5

5. CCR4-NOT(CNOT6L) deadenylates mRNA in CCR4-NOT(CNOT6L):ZFP36L2:mRNA
Inputs: CCR4-NOT(CNOT6L):ZFP36L2:mRNA + H2O
Outputs: AMP + CCR4-NOT(CNOT6L):ZFP36L2:deadenylated mRNA
Takes place in: cytosol
Catalysed by: CCR4-NOT(CNOT6L):ZFP36L2:mRNA, poly(A)-specific ribonuclease activity (active unit: CNOT6L) (EC 3.1.13.4)
ZFP36L2 bound to AU-rich elements of specific mRNAs recruits the CCR4-NOT complex via an interaction between ZFP36L2 and CNOT6L of the CCR4-NOT complex (inferred from mouse homologs). CNOT6L then deadenylates the mRNA, targeting the mRNA for degradation (inferred from mouse homologs).
Where:
  CCR4-NOT(CNOT6L):ZFP36L2:deadenylated mRNA = complex of deadenylated mRNA regulated by ZFP36L2, ZFP36L2, CCR4-NOT Complex (CNOT6L)
  deadenylated mRNA regulated by ZFP36L2 = any of deadenylated BIRC5 mRNA, deadenylated CPEB1 mRNA, deadenylated ELL2 mRNA, deadenylated KDM1B mRNA, deadenylated KDM4B mRNA, deadenylated KDM4C mRNA, deadenylated KDM5A mRNA, deadenylated KDM5B mRNA, deadenylated KPNA2 mRNA, deadenylated MED12L mRNA, deadenylated MED13 mRNA, deadenylated TET2 mRNA, deadenylated TUBB4B mRNA

6. BTG4 binds CNOT7 of the CCR4-NOT complex, PABPN1L, and eIF4E of the mRNP
Inputs: PABPN1L + mRNP regulated by BTG4 + CCR4-NOT Complex (CNOT7) + BTG4
Outputs: CCR4-NOT:BTG4:PABPN1L:mRNP
Takes place in: cytosol
BTG4 binds eIF4E of the mRNA-protein complex (mRNP) and CNOT7 (CAF1) and CNOT8 of the CCR4-NOT RNA deadenylase complex, thereby connecting maternal mRNPs with mRNA degradation (inferred from mouse homologs). The polyadenylate binding protein PABPN1L also mediates binding of BTG4 to mRNA (inferred from mouse homologs). In mouse oocytes lacking BTG4, shortening of mRNA polyadenylate tails, an initial step in mRNA degradation, is impaired and Btg4 KO embryos arrested at the 1-2 cell stage (Yu et al. 2016, Liu et al., 2016, Pasternak et al. 2016). Upon Btg4 siRNA knockdown, mouse oocytes precociously enter anaphase II (Pasternak et al. 2016). Of note, global deadenylation can still occur in mouse oocytes mutant for Btg4 mutant oocytes. However, BTG4 is required for selective gene de-adenylation and production of very short-tailed transcripts in mice (Xiong et al. 2022).
Where:
  mRNP regulated by BTG4 = complex of PABPC1, mRNA regulated by BTG4, eIF4A, EIF4G1, PAIP1, eIF4B, eIF4E
  mRNA regulated by BTG4 = any of ELOC mRNA, FGF8 mRNA, NOBOX mRNA, PADI6 mRNA, PAIP2 mRNA, POLR2D mRNA, RPS2 mRNA, ZP2 mRNA
  eIF4A = any of EIF4A1, EIF4A2, EIF4A3(2-411)
  CCR4-NOT Complex (CNOT7) = complex of CNOT2, CNOT1, TNKS1BP1 (CNOT12), CNOT6 or CNOT6L, CNOT7, CNOT4, CNOT3, CNOT10, RQCD1 (CNOT9), CNOT11
  CNOT6 or CNOT6L = any of CNOT6, CNOT6L
  CCR4-NOT:BTG4:PABPN1L:mRNP = complex of PABPN1L, mRNP regulated by BTG4, CCR4-NOT Complex (CNOT7), BTG4
PMID: 27190313, 34647228, 27605379, 27065194, 32502391, 35697785
Leads to: step 7

7. CCR4-NOT deadenylates mRNA in CCR4-NOT:BTG4:PABPN1L:mRNP
Inputs: CCR4-NOT:BTG4:PABPN1L:mRNP + H2O
Outputs: AMP + CCR4-NOT:BTG4:PABPN1L:deadenylated mRNP
Takes place in: cytosol
Catalysed by: CCR4-NOT:BTG4:PABPN1L:mRNP, poly(A)-specific ribonuclease activity (active unit: CNOT6 or CNOT6L) (EC 3.1.13.4)
BTG4 bound to PABPN1L and eIF4E of the mRNP recruits the CCR4-NOT complex via an interaction between BTG4 and CNOT7 of the CCR4-NOT complex (inferred from mouse homologs). CNOT7 then deadenylates the mRNA, targeting the mRNA for degradation (inferred from mouse homologs).
Where:
  CCR4-NOT:BTG4:PABPN1L:deadenylated mRNP = complex of deadenylated mRNP regulated by BTG4, PABPN1L, CCR4-NOT Complex (CNOT7), BTG4
  deadenylated mRNP regulated by BTG4 = complex of PABPC1, eIF4A, EIF4G1, deadenylated mRNA regulated by BTG4, PAIP1, eIF4B, eIF4E
  deadenylated mRNA regulated by BTG4 = any of deadenylated ELOC mRNA, deadenylated FGF8 mRNA, deadenylated NOBOX mRNA, deadenylated PADI6 mRNA, deadenylated PAIP2 mRNA, deadenylated POLR2D mRNA, deadenylated RPS2 mRNA, deadenylated ZP2 mRNA

Participating genes (46): AGO2, BIRC5, BTG4, CNOT1, CNOT10, CNOT11, CNOT12, CNOT2, CNOT3, CNOT4, CNOT6, CNOT6L, CNOT7, CNOT8, CNOT9, CPEB1, DICER1, EIF4A1, EIF4A2, EIF4A3, EIF4B, EIF4E, EIF4G1, ELL2, ELOC, FGF8, KDM1B, KDM4B, KDM4C, KDM5A, KDM5B, KPNA2, MED12L, MED13, NOBOX, PABPC1, PABPN1L, PADI6, PAIP1, PAIP2, POLR2D, RPS2, TET2, TUBB4B, ZFP36L2, ZP2